# Aspirin trelamine hydrochloride (USAN)
KEGG drug D12596

Properties:
  Formula: C15H21NO4. HCl
  Exact mass: 315.1237
  Mol weight: 315.79

Efficacy:
  Analgesic, Anti-inflammatory, Antipyretic, Antirheumatic, Antiplatelet, COX inhibitor

Targets:
  PTGS1 (COX1)
  PTGS2 (COX2)

Pathways of the targets:
  Arachidonic acid metabolism (hsa00590)

Class:
  Blood modifier agent
  DG01950  Antithrombotic agent
  DG01712  Antiplatelet agent
  Anti-inflammatory
  DG01504  Nonsteroidal anti-inflammatory drug (NSAID)
  DG01909  Anti-inflammatory drug, salicylic acid derivatives

Classification:
  Anatomical Therapeutic Chemical (ATC) classification > A ALIMENTARY TRACT AND METABOLISM > A01 STOMATOLOGICAL PREPARATIONS > A01A STOMATOLOGICAL PREPARATIONS > A01AD Other agents for local oral treatment > A01AD05 Acetylsalicylic acid
  Anatomical Therapeutic Chemical (ATC) classification > B BLOOD AND BLOOD FORMING ORGANS > B01 ANTITHROMBOTIC AGENTS > B01A ANTITHROMBOTIC AGENTS > B01AC Platelet aggregation inhibitors excl. heparin > B01AC06 Acetylsalicylic acid
  Anatomical Therapeutic Chemical (ATC) classification > N NERVOUS SYSTEM > N02 ANALGESICS > N02B OTHER ANALGESICS AND ANTIPYRETICS > N02BA Salicylic acid and derivatives > N02BA01 Acetylsalicylic acid
  Drug groups > Blood modifier agent > DG01950  Antithrombotic agent > DG01712  Antiplatelet agent > DG00015  Acetylsalicylic acid
  Drug groups > Anti-inflammatory > DG01504  Nonsteroidal anti-inflammatory drug (NSAID) > DG01909  Anti-inflammatory drug, salicylic acid derivatives > DG00015  Acetylsalicylic acid
  Target-based classification of drugs > Enzymes > Oxidoreductases (EC1) > Prostaglandin synthase > PTGS1 (COX1)
  Target-based classification of drugs > Enzymes > Oxidoreductases (EC1) > Prostaglandin synthase > PTGS2 (COX2)

Comment:
  Treatment of diseases that are treated with aspirin, anti-inflammatory, analgesic, fever reduction, cardiovascular diseases, etc.
  ATC code: A01AD05 B01AC06 N02BA01
  Chemical structure group: DG00015
  Product (DG00015): D00109<JP>

Cross-references:
  CAS: 3861-78-7
  PubChem: 497621009
